Pathway: dTTP biosynthesis
Organism: Vibrio campbellii (strain ATCC BAA-1116)

Class: Pyrimidine metabolism

Member: Thymidylate synthase, gene thyA (VIBHAR_00971), UniProt A7MXJ9, EC 2.1.1.45
  dUMP + (6R)-5,10-methylene-5,6,7,8-tetrahydrofolate = 7,8-dihydrofolate + dTMP [RHEA:12104]
  Location: Cytoplasm
  Evidence for the pathway: by sequence model
